A glycan

Properties
  Mass: 836.7
  Composition: (GlcA)1 (GlcN)2 (S)4

Name of this glycan: (GlcA)1 (GlcN)2 (S)4
KEGG glycan G08400
